RHEA:84195: 11-oxoprogesterone + NADPH + H(+) = 5alpha-pregnan-3,11,20-trione + NADP(+)

Left side:
- 11-oxoprogesterone [11-Ketoprogesterone]: CHEBI:166773; formula C21H28O3, charge 0; SMILES CC(=O)[C@H]1CC[C@H]2[C@@H]3CCC4=CC(=O)CC[C@]4(C)[C@H]3C(=O)C[C@]12C
- NADPH [NADPH(4−)]: CHEBI:57783; formula C21H26N7O17P3, charge -4; SMILES NC(=O)C1=CN([C@@H]2O[C@H](COP(=O)([O-])OP(=O)([O-])OC[C@H]3O[C@@H](n4cnc5c(N)ncnc54)[C@H](OP(=O)([O-])[O-])[C@@H]3O)[C@@H](O)[C@H]2O)C=CC1
- H(+) [hydron]: CHEBI:15378; formula H, charge 1; SMILES [H+]
Right side:
- 5alpha-pregnan-3,11,20-trione [5α-pregnan-3,11,20-trione]: CHEBI:233589; formula C21H30O3, charge 0; SMILES CC(=O)[C@H]1CC[C@H]2[C@@H]3CC[C@H]4CC(=O)CC[C@]4(C)[C@H]3C(=O)C[C@]12C
- NADP(+) [NADP(3−)]: CHEBI:58349; formula C21H25N7O17P3, charge -3; SMILES NC(=O)c1ccc[n+]([C@@H]2O[C@H](COP(=O)([O-])OP(=O)([O-])OC[C@H]3O[C@@H](n4cnc5c(N)ncnc54)[C@H](OP(=O)([O-])[O-])[C@@H]3O)[C@@H](O)[C@H]2O)c1
Reaction SMILES (left to right): [H][C@@]12CCC3=CC(=O)CC[C@]3(C)[C@@]1([H])C(=O)C[C@]1(C)[C@@H](C(C)=O)CC[C@@]21[H].NC(=O)C1=CN([C@@H]2O[C@H](COP(=O)([O-])OP(=O)([O-])OC[C@H]3O[C@@H](N4C=NC5=C4N=CN=C5N)[C@H](OP(=O)([O-])[O-])[C@@H]3O)[C@@H](O)[C@H]2O)C=CC1.[H+]>>[H][C@@]12CC[C@@]3([H])[C@]4([H])CC[C@H](C(C)=O)[C@@]4(C)CC(=O)[C@]3([H])[C@@]1(C)CCC(=O)C2.NC(=O)C1=CC=C[N+]([C@@H]2O[C@H](COP(=O)([O-])OP(=O)([O-])OC[C@H]3O[C@@H](N4C=NC5=C4N=CN=C5N)[C@H](OP(=O)([O-])[O-])[C@@H]3O)[C@@H](O)[C@H]2O)=C1
Status: approved, chemically balanced.
Gene Ontology function: GO:0047751 3-oxo-5-alpha-steroid 4-dehydrogenase (NADP+) activity
Specific form of: a 3-oxo-5alpha-steroid + NADP(+) = a 3-oxo-Delta(4)-steroid + NADPH + H(+) (RHEA:54384)

Literature: PMID:29277707
